Text mining of the figure suggests these Homo sapiens genes: GRB2, LAT, SYK, LYN, EIF2A
Text mining of the figure suggests these Mus musculus genes: Grb2, Lat, Syk, Lyn, Eif2a, fc

Caption: Schematic of FcεRI structure and signaling. The receptor is composed of 4 subunits: one α chain, one β chain and two γ chains joined by two disulphide bridges. When activated by IgE crosslinking, FcεRI phosphorylates and recruits adaptor proteins Lyn and SYK. Lyn phosphorylation of SYK, especially at tyrosine (Y) residues 348 and 352, and SYK’s autophosphorylation, leads to activation of SYK which then phosphorylates LAT, allowing for recruitment of PLC γ and Grb2. Resveratrol may inhibit this pathway downstream of tyrosine 348 phosphorylation, which is detected by the specific anti-phospho-SYK antibody used in this study. It may inhibit SYK autophosphorylation or phosphorylation of the downstream targets to ultimately prevent ERK phosphorylation. Some possible mechanisms by which resveratrol and quercetin might inhibit FcεRI surface expression include: (a) translation of FcεRI subunit mRNAs via inducing phosphorylation of eukaryotic initiation factor 2α (eIF2α) or (b) vesicular trafficking of FcεRI complex from endoplasmic reticulum to the plasma membrane via inhibiting phosphoinositide 3-kinase (PI3-Kinase).
Paper: Quercetin and Resveratrol Differentially Decrease Expression of the High-Affinity IgE Receptor (FcεRI) by Human and Mouse Mast Cells. Syed Benazir Alam, et al. Molecules. 2022 Oct;27(19):6704. PMC9573482, F7
Pathway figure: Quercetin and Resveratrol Differentially Decrease Expression of the High-Affinity IgE Receptor (FcERI) by Human and Mouse Mast Cells
